Organism: Homo sapiens

Steps, following the curated links (steps without a link are placed after those that make their inputs):

(1) E2F6 binds TFDP1
E2F6, an E2F family member without the pocket protein-binding domain and transactivation domain (Gaubatz et al. 1998), forms a heterodimer with TFDP1 (DP-1) (Cartwright et al. 1998, Trimarchi et al. 1998, Ogawa et al. 2002).
Reaction: E2F6 + TFDP1 → E2F6:DP-1
Takes place in: nucleoplasm
Where:
  E2F6:DP-1 = complex of E2F6, TFDP1
PMID: 12004135, 9704927, 9689056, 9501179
Followed by: step 2, step 9, step 6, step 12, step 22, step 18, step 14, step 11, step 20, step 16

(2) E2F6:TFDP1 binds to MGA:MAX
The E2F6 heterodimer with TFDP1 forms a complex with the heterodimer of MGA and MAX transcription factors. The E2F6:TFDP1:MGA:MAX complex is the core of the E2F6.com-1 complex and is able to bind to E2F, Myc and Brachyury (T box) binding elements in DNA (Ogawa et al. 2002).
Reaction: MGA:MAX + E2F6:DP-1 → E2F6.com-1 core
Takes place in: nucleoplasm
Where:
  MGA:MAX = complex of MAX, MGA
  E2F6.com-1 core = complex of MGA:MAX, E2F6:DP-1
PMID: 12004135
Followed by: step 3

(3) EHMT1:EHMT2 complex binds E2F6.com-1 core
The complex of histone methyltransferases EHMT1 (GLP) and EHMT2 (G9a) is recruited to the core E2F6.com-1 complex, consisting of E2F6, TFDP1 (DP-1), MGA and MAX (Ogawa et al. 2002).
Reaction: E2F6.com-1 core + GLP:G9a → E2F6.com-1 core:GLP:G9a
Takes place in: nucleoplasm
Where:
  GLP:G9a = complex of EHMT2, EHMT1
  E2F6.com-1 core:GLP:G9a = complex of E2F6.com-1 core, GLP:G9a
PMID: 12004135
Followed by: step 4

(4) CBX3 and PRC1.6 associate with E2F6.com-1
CBX3 (HP1gamma) and the polycomb group (PcG) repressor complex PRC1.6 associate with the E2F6.com-1 complex. The PRC1.6 complex shown to associate with E2F6 consists of PCGF6 (MBLR), RING1 (RING1A) or RNF2 (RING2, also known as RING1B), YAF2 and L3MBTL2. The E2F6.com-1 complex is composed of E2F6, TFDP1 (DP-1), MGA, MAX, EHMT1 (GLP) and EHMT2 (G9a). This complex likely has a histone H3 methyltransferase activity and may be involved in creating the repressive H3K9Me mark at target genes, which would result in transcriptional repression (Ogawa et al. 2002).
Reaction: PCGF6:L3MBTL2:RING1,RNF2:YAF2 + E2F6.com-1 core:GLP:G9a + CBX3 → E2F6:TFDP1:MGA:MAX:EHMT1:EHMT2:CBX3:PRC1.6
Takes place in: nucleoplasm
Where:
  PCGF6:L3MBTL2:RING1,RNF2:YAF2 = complex of L3MBTL2, RING1,RNF2, YAF2, PCGF6
  RING1,RNF2 = any of RING1, RNF2
  E2F6:TFDP1:MGA:MAX:EHMT1:EHMT2:CBX3:PRC1.6 = complex of PCGF6:L3MBTL2:RING1,RNF2:YAF2, E2F6.com-1 core:GLP:G9a, CBX3
PMID: 12004135
Followed by: step 5

(5) E2F6.com-1 complex binds the E2F1 gene promoter
The E2F6.com-1 complex, consisting of transcription factors E2F6, TFDP1 (DP 1), MGA, MAX, histone methyltransferases EHMT1 (GLP) and EHMT2 (G9a), in complex with CBX3 (HP1gamma) and likely PRC1.6, binds to the E2F1 gene promoter. Presence of PRC1.6 components at the E2F1 gene promoter has not been tested, but is assumed based on association of PRC1.6-interacting protein CBX3 with the E2F1 promoter and the joint binding of CBX3 and PRC1.6 to the E2F6.com-1 complex (Ogawa et al. 2002). Besides the E2F1 gene promoter, the complex of E2F6.com-1 with CBX3 and possibly PRC1.6 was shown to bind to promoters of other genes involved in cell cycle progression, namely MYC, CDC25A and TK1 (Ogawa et al. 2002). However, transcriptional regulation of MYC, CDC25A and TK1 by E2F6 has not been directly demonstrated, and therefore association of E2F6 with these gene loci is not shown.
Reaction: E2F1 gene + E2F6:TFDP1:MGA:MAX:EHMT1:EHMT2:CBX3:PRC1.6 → E2F6:TFDP1:MGA:MAX:EHMT1:EHMT2:CBX3:PRC1.6:E2F1 gene
Takes place in: nucleoplasm
Where:
  E2F6:TFDP1:MGA:MAX:EHMT1:EHMT2:CBX3:PRC1.6:E2F1 gene = complex of E2F1 gene, E2F6:TFDP1:MGA:MAX:EHMT1:EHMT2:CBX3:PRC1.6
PMID: 12004135
Followed by: step 17

(6) E2F6:TFDP1 binds EPC1
The heterodimer of E2F6 and TFDP1 (DP-1) forms a stable tripartite complex with EPC1. EPC1 is a component of the NuA4 histone acetyltransferase complex. The complex of E2F6 and EPC1 acts as a repressive complex in a CAT reporter assay, but the presence of other NuA4 components has not been detected in co-immunoprecipitates of E2F6 and EPC1. EPC1 directly interacts with E2F6 but not with TFDP1 (Attwooll et al. 2005).
Reaction: EPC1 + E2F6:DP-1 → E2F6:TFDP1:EPC1
Takes place in: nucleoplasm
Where:
  E2F6:TFDP1:EPC1 = complex of EPC1, E2F6:DP-1
PMID: 15536069
Followed by: step 7

(7) E2F6:TFDP1:EPC1 binds the PRC2 complex
In late G1 and in S phase of the cell cycle, the complex of E2F6, TFDP1 and EPC1 interacts with EZH2, a component of the Polycomb group complex PRC2. EZH2 directly binds to E2F6. EED, another component of the PRC2 complex, co-immunoprecipitates with EZH2 and co-elutes with the E2F6-containing cell fraction. Co-immunoprecipitation of other components of the PRC2 complex with E2F6 has not been examined. It is suggested that the complex of E2F6 and PRC2 regulates expression of genes needed for cell cycle progression (Attwooll et al. 2005).
Reaction: PRC2 (EZH2) Core + E2F6:TFDP1:EPC1 → E2F6:TFDP1:EPC1:PRC2 (EZH2) core
Takes place in: nucleoplasm
Where:
  PRC2 (EZH2) Core = complex of EED, EZH2, RBBP4,7, SUZ12
  RBBP4,7 = any of RBBP4, RBBP7
  E2F6:TFDP1:EPC1:PRC2 (EZH2) core = complex of PRC2 (EZH2) Core, E2F6:TFDP1:EPC1
PMID: 15536069

(8) E2F6 binds TFDP2
E2F6 forms a heterodimer with TFDP2 (DP-2) (Gaubatz et al. 1998, Trimarchi et al. 1998). The E2F6:TFDP2 complex binds to the E2F binding site in the promoter of the DHFR gene, encoding Dihydrofolate reductase, in vitro (Gaubatz et al. 1998). E2F6 presumably represses DHFR transcription, but this has not been experimentally confirmed. It is not known whether other E2F6 and/or TFDP2 binding proteins are recruited to the DHFR promoter.
Reaction: TFDP2 + E2F6 → E2F6:DP-2
Takes place in: nucleoplasm
Where:
  E2F6:DP-2 = complex of TFDP2, E2F6
PMID: 9689056, 9501179
Followed by: step 9, step 12, step 22, step 18, step 14, step 11, step 20, step 16

(9) E2F6 binds CBX5 gene promoter
E2F6, presumably in complex with at least TFDP1 (DP-1) or TFDP2 (DP-2), binds the promoter of the CBX5 (HP1alpha) gene (Oberley et al. 2003).
Reaction: E2F6:(TFDP1,TFDP2) + CBX5 gene → E2F6:(TFDP1,TFDP2):CBX5 gene
Takes place in: nucleoplasm
Where:
  E2F6:(TFDP1,TFDP2) = any of E2F6:DP-1, E2F6:DP-2
  E2F6:(TFDP1,TFDP2):CBX5 gene = complex of E2F6:(TFDP1,TFDP2), CBX5 gene
PMID: 12909625
Followed by: step 10

(10) CBX5 gene expression is inhibited by E2F6
Transcription of the CBX5 (HP1alpha) gene is inhibited by binding of E2F6 to the CBX5 promoter (Oberley et al. 2003).
Reaction: CBX5 gene → CBX5
Takes place in: nucleoplasm
Negative regulators: E2F6:(TFDP1,TFDP2):CBX5 gene (active unit: E2F6:(TFDP1,TFDP2))
PMID: 12909625

(11) E2F6 binds RAD51 gene promoter
E2F6, presumably in complex with at least TFDP1 (DP-1) or TFDP2 (DP-2), binds the promoter of the RAD51 gene. Binding of E2F6 to the RAD51 promoter is inhibited by CHEK1-mediated phosphorylation of E2F6 (Bertoli et al. 2013).
Reaction: RAD51 gene + E2F6:(TFDP1,TFDP2) → E2F6:(TFDP1,TFDP2):RAD51 gene
Takes place in: nucleoplasm
Negative regulators: p-S317,S345-CHEK1
Where:
  E2F6:(TFDP1,TFDP2):RAD51 gene = complex of RAD51 gene, E2F6:(TFDP1,TFDP2)
  p-S317,S345-CHEK1: with O-phospho-L-serine at 317, O-phospho-L-serine at 345
PMID: 23954429
Followed by: step 30

(12) E2F6 binds RBBP8 gene promoter
E2F6, presumably in complex with at least TFDP1 (DP-1) or TFDP2 (DP-2), binds the promoter of the RBBP8 (CtIP) gene (Oberley et al. 2003).
Reaction: RBBP8 gene + E2F6:(TFDP1,TFDP2) → E2F6:(TFDP1.TFDP2):RBBP8 gene
Takes place in: nucleoplasm
Where:
  E2F6:(TFDP1.TFDP2):RBBP8 gene = complex of RBBP8 gene, E2F6:(TFDP1,TFDP2)
PMID: 12909625
Followed by: step 13

(13) RBBP8 gene expression is inhibited by E2F6
Expression of the RBBP8 (CtIP) gene is inhibited by binding of E2F6 to the RBBP8 promoter (Oberley et al. 2003).
Reaction: RBBP8 gene → RBBP8
Takes place in: nucleoplasm
Negative regulators: E2F6:(TFDP1.TFDP2):RBBP8 gene (active unit: E2F6:(TFDP1,TFDP2))
PMID: 12909625

(14) E2F6 binds RBBP4 gene promoter
E2F6, presumably in complex with at least TFDP1 (DP-1) or TFDP2 (DP-2), binds the promoter of the RBBP4 (RbAp48) gene (Oberley et al. 2003).
Reaction: E2F6:(TFDP1,TFDP2) + RBBP4 gene → E2F6:(TFDP1,TFDP2):RBBP4 gene
Takes place in: nucleoplasm
Where:
  E2F6:(TFDP1,TFDP2):RBBP4 gene = complex of E2F6:(TFDP1,TFDP2), RBBP4 gene
PMID: 12909625
Followed by: step 15

(15) RBBP4 gene expression is inhibited by E2F6
Transcription of the RBBP4 (RbAp48) gene is inhibited by binding of E2F6 to the RBBP4 promoter (Oberley et al. 2003).
Reaction: RBBP4 gene → RBBP4
Takes place in: nucleoplasm
Negative regulators: E2F6:(TFDP1,TFDP2):RBBP4 gene (active unit: E2F6:(TFDP1,TFDP2))
PMID: 12909625

(16) E2F6:TFDP1/2 binds the E2F1 gene promoter
E2F6 binds to the promoter of the E2F1 gene. It has not been tested whether E2F6 binds to the E2F1 promoter in the context of the E2F6:TFDP1 or E2F6:TFDP2 complex, or both (Yang et al. 2008).
Reaction: E2F1 gene + E2F6:(TFDP1,TFDP2) → E2F6:TFDP1/2:E2F1 gene
Takes place in: nucleoplasm
Where:
  E2F6:TFDP1/2:E2F1 gene = complex of E2F1 gene, E2F6:(TFDP1,TFDP2)
PMID: 18562691
Followed by: step 17

(17) E2F1 gene transcription is inhibited by E2F6
The E2F1 gene transcription is inhibited by binding of E2F6 to the E2F1 gene promoter (Yang et al. 2008). E2F6 is assumed to be in the complex with at least TFDP1 or TFDP2. The E2F6.com-1 complex, consisting of E2F6, TFDP1 (DP-1), MGA, MAX, EHMT1 (GLP) and EHMT2 (G9a), associated with CBX3 (HP1gamma) and probably the PRC1.6 complex, also binds to the E2F1 gene promoter. While repression of E2F1 transcription by the E2F6.com-1 complex has not been examined, this complex is thought to introduce repressive H3K9Me epigenetic marks on chromatin. Therefore, E2F6.com-1 complex is shown as a candidate repressor of the E2F1 gene transcription (Ogawa et al. 2002). E2F6-mediated repression of E2F1 is implicated in inhibition of cell cycle entry and maintenance of G0 state (cellular quiescence) (Ogawa et al. 2002), which has been challenged by more recent studies (Giangrande et al. 2004, Bertoli et al. 2013, Bertoli et al. 2016), but also in the inhibition of E2F1-mediated apoptosis (Yang et al. 2008).
Reaction: E2F1 gene → E2F1
Takes place in: nucleoplasm
Negative regulators: E2F6:TFDP1/2,(E2F6:TFDP1:MGA:MAX:EHMT1:EHMT2:CBX3:PRC1.6) (active unit: E2F6.com-1 core:GLP:G9a, CBX3, PRC1.6)
Where:
  E2F6:TFDP1/2,(E2F6:TFDP1:MGA:MAX:EHMT1:EHMT2:CBX3:PRC1.6) = any of E2F6:TFDP1/2:E2F1 gene, E2F6:TFDP1:MGA:MAX:EHMT1:EHMT2:CBX3:PRC1.6:E2F1 gene
PMID: 12004135

(18) E2F6 binds RRM2 gene promoter
E2F6, presumably in complex with at least TFDP1 (DP-1) or TFDP2 (DP-2), binds the promoter of the E2F1 target gene RRM2. Binding of E2F6 to the RRM2 promoter is inhibited by CHEK1 mediated phosphorylation of E2F6 (Bertoli et al. 2013).
Reaction: RRM2 gene + E2F6:(TFDP1,TFDP2) → E2F6:(TFDP1,TFDP2):RRM2 gene
Takes place in: nucleoplasm
Negative regulators: p-S317,S345-CHEK1
Where:
  E2F6:(TFDP1,TFDP2):RRM2 gene = complex of RRM2 gene, E2F6:(TFDP1,TFDP2)
PMID: 23954429
Followed by: step 19

(19) RRM2 gene expression is stimulated by E2F1 and inhibited by E2F6
E2F1 directly stimulates transcription of the RRM2 gene, encoding Ribonucleoside-diphosphate reductase subunit M2 (DeGregori et al. 1995, Giangrande et al. 2004). Binding of E2F6 to the RRM2 gene promoter inhibits RRM2 transcription (Bertoli et al. 2013).
Reaction: RRM2 gene [nucleoplasm] → RRM2 [cytosol]
Positive regulators: E2F1:TFDP1,TFDP2:RRM2 gene [nucleoplasm] (active unit: DP1/2:E2F1)
Negative regulators: E2F6:(TFDP1,TFDP2):RRM2 gene [nucleoplasm] (active unit: E2F6:(DP-1,DP-2))
Where:
  E2F1:TFDP1,TFDP2:RRM2 gene = complex of RRM2 gene, DP1/2:E2F1
  DP1/2:E2F1 = complex of E2F1, TFDP1,TFDP2
  TFDP1,TFDP2 = any of TFDP1, TFDP2
PMID: 23954429, 7623816, 15014447
Follows, from another pathway: E2F1 binds the RRM2 gene promoter

(20) E2F6 binds BRCA1 gene promoter
E2F6, presumably in complex with at least TFDP1 (DP-1) or TFDP2 (DP-2), binds the promoter of the BRCA1 gene (Oberley et al. 2013).
Reaction: E2F6:(TFDP1,TFDP2) + BRCA1 gene → E2F6:(TFDP1,TFDP2):BRCA1 gene
Takes place in: nucleoplasm
Where:
  E2F6:(TFDP1,TFDP2):BRCA1 gene = complex of E2F6:(TFDP1,TFDP2), BRCA1 gene
PMID: 12909625
Followed by: step 21

(21) BRCA1 gene expression is inhibited by E2F6
BRCA1 gene transcription is inhibited by binding of E2F6 to the promoter of the BRCA1 gene (Oberley et al. 2003).
Reaction: BRCA1 gene → BRCA1
Takes place in: nucleoplasm
Negative regulators: E2F6:(TFDP1,TFDP2):BRCA1 gene (active unit: E2F6:(TFDP1,TFDP2))
PMID: 12909625

(22) E2F6 binds the PRC1 complex
E2F6, presumably in complex with TFDP1 (DP-1) or TFDP2 (DP-2), interacts with components of the Polycomb group (PcG) complex PRC1: BMI1, RYBP, RING1 (RING1A), PCGF2 (MEL-18) and PHC1 (mPH1) (Trimarchi et al. 2001), as well as PHC3 (Deshpande et al. 2007). The PRC1 complex may contribute to E2F6-mediated transcriptional repression. PHC3 exhibits frequent loss of heterozygosity (LoH) in primary human osteosarcoma tumors (Deshpande et al. 2007).
Reaction: E2F6:(TFDP1,TFDP2) + PRC1 (BMI1,PCGF2:RYBP:RING1:PHC1,PHC3) → E2F6:(TFDP1,TFDP2):PRC1 (BMI1,PCGF2:RYBP:RING1:PHC1,PHC3)
Takes place in: nucleoplasm
Where:
  PRC1 (BMI1,PCGF2:RYBP:RING1:PHC1,PHC3) = complex of BMI1,PCGF2, RING1, PHC1,PHC3, RYBP
  BMI1,PCGF2 = any of BMI1, PCGF2
  PHC1,PHC3 = any of PHC1, PHC3
  E2F6:(TFDP1,TFDP2):PRC1 (BMI1,PCGF2:RYBP:RING1:PHC1,PHC3) = complex of E2F6:(TFDP1,TFDP2), PRC1 (BMI1,PCGF2:RYBP:RING1:PHC1,PHC3)
PMID: 11171983, 17001316

(23) E2F6 forms the PRC1L4 complex
E2F6 forms a complex with CBX3 (HP1gamma) and components of the polycomb repressor complex PRC1.6: PCGF6 (MBLR), L3MBTL2, RING1 (RING1A) or RNF2 (RING2, also known as RING2B). This polycomb repressor-like complex is named PRC1L4. Unlike the complex composed of E2F6.com-1, PRC1.6 and CBX3 (Ogawa et al. 2002), the PRC1L4 complex does not possess histone methyltransferase activity. Instead, the PRC1L4 complex may have a histone E3-ubiquitin ligase activity. The PRC1L4 complex was shown to bind to promoters of several genes: CDC7, CSTF3, MCM3, UXT, RPA2, RAD51C, RFC3, HOXC5. Of these genes, transcriptional repression was tested and demonstrated for CDC7 and UXT (Trojer et al. 2011).
Reaction: L3MBTL2 + RING1,RNF2 + E2F6 + PCGF6 + CBX3 → PRC1L4
Takes place in: nucleoplasm
Where:
  PRC1L4 = complex of L3MBTL2, RING1,RNF2, E2F6, PCGF6, CBX3
PMID: 21596310
Followed by: step 26, step 24

(24) The PRC1L4 complex binds the UXT gene promoter
The PRC1L4 complex, consisting of E2F6, CBX3 (HP1gamma), PCGF6 (MBLR), L3MBTL2, and RING1 (RING1A) or RNF2 (RING2, also known as RING1B), binds the promoter of the UXT gene (Trojer et al. 2011). E2F6 was also reported to bind to the UXT promoter by Oberley et al. 2003.
Reaction: PRC1L4 + UXT gene → PRC1L4:UXT gene
Takes place in: nucleoplasm
Where:
  PRC1L4:UXT gene = complex of PRC1L4, UXT gene
PMID: 12909625, 21596310
Followed by: step 25

(25) UXT gene expression is repressed by the PRC1L4 complex
Binding of the PRC1L4 complex, composed of E2F6, CBX3 (HP1gamma), PCGF6 (MBLR), L3MBTL2 and RING1 or RNF2, to the UXT gene promoter represses UXT transcription. This is concluded based on experimental evidence of direct association of the PRC1L4 complex with the UXT gene promoter and increased UXT expression upon E2F6 or L3MBTL2 knockdown (Trojer et al. 2011). E2F6 was also reported as a repressor of the UXT gene transcription by Oberley et al. 2013.
Reaction: UXT gene → UXT
Takes place in: nucleoplasm
Negative regulators: PRC1L4:UXT gene (active unit: PRC1L4)
PMID: 12909625, 21596310

(26) The PRC1L4 complex binds the CDC7 gene promoter
The PRC1L4 complex, consisting of E2F6, CBX3 (HP1gamma), PCGF6 (MBLR), L3MBTL2, and RING1 (RING1A) or RNF2 (RING2, also known as RING1B), binds the promoter of the CDC7 gene (Trojer et al. 2011).
Reaction: PRC1L4 + CDC7 gene → PRC1L4:CDC7 gene
Takes place in: nucleoplasm
Where:
  PRC1L4:CDC7 gene = complex of PRC1L4, CDC7 gene
PMID: 21596310
Followed by: step 27

(27) CDC7 gene expression is repressed by the PRC1L4 complex
Binding of the PRC1L4 complex, composed of E2F6, CBX3 (HP1gamma), PCGF6 (MBLR), L3MBTL2 and RING1 or RNF2, to the CDC7 gene promoter represses CDC7 transcription. This is concluded based on experimental evidence of direct association of the PRC1L4 complex with the CDC7 gene promoter and increased CDC7 expression upon E2F6 or L3MBTL2 knockdown (Trojer et al. 2011).
Reaction: CDC7 gene → Cdc7
Takes place in: nucleoplasm
Negative regulators: PRC1L4:CDC7 gene (active unit: PRC1L4)
PMID: 21596310

(28) E2F1 binds APAF1 gene promoter
E2F1, presumably in complex with TFDP1 or TFDP2, binds the promoter of the APAF1 gene (Kikuchi et al. 2007).
Reaction: E2F1:(TFDP1,TFDP2) + APAF1 gene → E2F1:(TFDP1,TFDP2):APAF1 gene
Takes place in: nucleoplasm
Where:
  E2F1:(TFDP1,TFDP2) = complex of (TFDP1,TFDP2), E2F1
  (TFDP1,TFDP2) = any of TFDP1, TFDP2
  E2F1:(TFDP1,TFDP2):APAF1 gene = complex of E2F1:(TFDP1,TFDP2), APAF1 gene
PMID: 17600109
Followed by: step 32

(29) E2F1 binds RAD51 gene promoter
E2F1, presumably in complex with TFDP1 (DP-1) or TFDP2 (DP-2) binds the promoter of the RAD51 gene (Bertoli et al. 2013, Wu et al. 2014).
Reaction: RAD51 gene + E2F1:(TFDP1,TFDP2) → E2F1:(TFDP1,TFDP2):RAD51 gene
Takes place in: nucleoplasm
Where:
  E2F1:(TFDP1,TFDP2):RAD51 gene = complex of RAD51 gene, E2F1:(TFDP1,TFDP2)
PMID: 24627085, 23954429
Followed by: step 30

(30) RAD51 gene expression is stimulated by E2F1 and inhibited by E2F6
Transcription of the RAD51 gene is directly stimulated by E2F1 (Wu et al. 2014) and inhibited by E2F6 (Bertoli et al. 2013).
Reaction: RAD51 gene → RAD51
Takes place in: nucleoplasm
Positive regulators: E2F1:(TFDP1,TFDP2):RAD51 gene (active unit: E2F1:(TFDP1,TFDP2))
Negative regulators: E2F6:(TFDP1,TFDP2):RAD51 gene (active unit: E2F6:(TFDP1,TFDP2))
PMID: 24627085, 23954429

(31) E2F6 binds APAF1 gene promoter
E2F6, presumably in complex with TFDP1 (DP-1) or TFDP2 (DP-2), binds to the promoter of the APAF1 gene (Kikuchi et al. 2007).
Reaction: E2F6:(TFDP1,TFDP2) + APAF1 gene → E2F6:(TFDP1,TFDP2):APAF1 gene
Takes place in: nucleoplasm
Where:
  E2F6:(TFDP1,TFDP2):APAF1 gene = complex of E2F6:(TFDP1,TFDP2), APAF1 gene
PMID: 17600109
Followed by: step 32

(32) APAF1 gene expression is stimulated by E2F1 and inhibited by E2F6
Expression of the pro-apoptotic APAF1 gene is directly stimulated by E2F1 binding to the APAF1 promoter. E2F6 can compete with E2F1 for the E2F binding site in the APAF1 promoter. Binding of E2F6 to the APAF1 promoter represses APAF1 transcription, which is implicated in suppression of growth-associated apoptosis in human hematopoietic progenitor cells (Kikuchi et al. 2007).
Reaction: APAF1 gene [nucleoplasm] → APAF1 [cytosol]
Positive regulators: E2F1:(TFDP1,TFDP2):APAF1 gene [nucleoplasm] (active unit: E2F1:(TFDP1,TFDP2))
Negative regulators: E2F6:(TFDP1,TFDP2):APAF1 gene [nucleoplasm] (active unit: E2F6:(TFDP1,TFDP2))
PMID: 17600109

(33) CHEK1 phosphorylates E2F6
CHEK1 (Chk1), activated by ATR in response to replication stress (stalled replication forks), phosphorylates E2F6 on serine residue S12 and possibly also on serine residue S52. CHEK1-mediated phosphorylation prevents association of E2F6 with its target promoters, allowing transcription of E2F target genes whose expression is needed for resolution of stalled replication forks and restart of DNA synthesis. Inability to induce transcription of E2F target genes (due to CHEK1 inhibition or E2F6 overexpression) leads to replication stress-induced DNA damage (Bertoli et al. 2013, Bertoli et al. 2016). It has not been clarified whether CHEK1 phosphorylates E2F6 in the context of the E2F6 complex with TFDP1/TFDP2.
Reaction: E2F6 + ATP → ADP + p-S12-E2F6
Takes place in: nucleoplasm
Catalysed by: p-S317,S345-CHEK1, protein serine/threonine kinase activity (EC 2.7.11.-)
Where:
  p-S12-E2F6: with O-phospho-L-serine at 12
PMID: 23954429, 27160911

Members (34): APAF1, BMI1, BRCA1, CBX3, CBX5, CDC7, CHEK1, E2F1, E2F6, EED, EHMT1, EHMT2, EPC1, EZH2, L3MBTL2, MAX, MGA, PCGF2, PCGF6, PHC1, PHC3, RAD51, RBBP4, RBBP7, RBBP8, RING1, RNF2, RRM2, RYBP, SUZ12, TFDP1, TFDP2, UXT, YAF2

Name of the pathway: Transcriptional Regulation by E2F6
Reactome R-HSA-8953750; GO: negative regulation of G0 to G1 transition (GO:0070317)

Part of: Generic Transcription Pathway

E2F6, similar to other E2F proteins, possesses the DNA binding domain, the dimerization domain and the marked box. E2F6, however, does not have a pocket protein binding domain and thus does not interact with the retinoblastoma family members RB1, RBL1 (p107) and RBL2 (p130) (Gaubatz et al. 1998, Trimarchi et al. 1998, Cartwright et al. 1998). E2F6 lacks the transactivation domain and acts as a transcriptional repressor (Gaubatz et al. 1998, Trimarchi et al. 1998, Cartwright et al. 1998). E2F6 forms a heterodimer with TFDP1 (DP-1) (Trimarchi et al. 1998, Ogawa et al. 2002, Cartwright et al. 1998) or TFDP2 (DP-2) (Gaubatz et al. 1998, Trimarchi et al. 1998, Cartwright et al. 1998).
E2f6 knockout mice are viable and embryonic fibroblasts derived from these mice proliferate normally. Although E2f6 knockout mice appear healthy, they are affected by homeotic transformations of the axial skeleton, involving vertebrae and ribs. Similar skeletal defects have been reported in mice harboring mutations in polycomb genes, suggesting that E2F6 may function in recruitment of polycomb repressor complex(es) to target promoters (Storre et al. 2002).
E2F6 mediates repression of E2F responsive genes. While E2F6 was suggested to maintain G0 state in quiescent cells (Gaubatz et al. 1998, Ogawa et al. 2002), this finding has been challenged (Giangrande et al. 2004, Bertoli et al. 2013, Bertoli et al. 2016). Instead, E2F6-mediated gene repression in proliferating (non-quiescent) cells is thought to repress E2F targets involved in G1/S transition during S phase of the cell cycle. E2F6 does not affect E2F targets involved in G2/M transition (Oberley et al. 2003, Giangrande et al. 2004, Attwooll et al. 2005, Trojer et al. 2011, Bertoli et al. 2013). In the context of the E2F6.com-1 complex, E2F6 was shown to bind to promoters of E2F1, MYC, CDC25A and TK1 genes (Ogawa et al. 2002). E2F6 also binds the promoters of CDC6, RRM1 (RR1), PCNA and TYMS (TS) genes (Giangrande et al. 2004), as well as the promoter of the DHFR gene (Gaubatz et al. 1998). While transcriptional repression by the E2F6.com 1 complex may be associated with histone methyltransferase activity (Ogawa et al. 2002), E2F6 can also repress transcription independently of H3K9 methylation (Oberley et al. 2003).
During S phase, E2F6 is involved in the DNA replication stress checkpoint (Bertoli et al. 2013, Bertoli et al. 2016). Under replication stress, CHEK1-mediated phosphorylation prevents association of E2F6 with its target promoters, allowing transcription of E2F target genes whose expression is needed for resolution of stalled replication forks and restart of DNA synthesis. Inability to induce transcription of E2F target genes (due to CHEK1 inhibition or E2F6 overexpression) leads to replication stress induced DNA damage (Bertoli et al. 2013, Bertoli et al. 2016). E2F6 represses transcription of a number of E2F targets involved in DNA synthesis and repair, such as RRM2, RAD51, BRCA1, and RBBP8 (Oberley et al. 2003, Bertoli et al. 2013).
PMID: 12004135, 9704927, 23954429, 12101104, 9689056, 9501179, 12909625, 15574595, 21596310, 27160911